# SMG1
Organism: Homo sapiens
Identifier: Q96Q15
Protein name: Serine/threonine-protein kinase SMG1

Regulation collected from pathway and interaction resources:
- SMG9 (Nonsense-mediated mRNA decay factor SMG9) inhibits SMG1 [HINT, InnateDB, Wang; PMID 19417104, 20371770, 20817927, 26496610, 31729466, 31792449, 32469312, 34698635]
- ATM (Serine-protein kinase ATM) acts on SMG1 [SPIKE; PMID 17525332]
- PRKCI (Protein kinase C iota type) acts on SMG1 [HPRD, Lit-BM-17, PhosphoPoint; PMID 8524286]
- AR (Androgen receptor) regulates transcription of SMG1 [HTRIdb; PMID 20610535]
- E2F4 (Transcription factor E2F4) regulates transcription of SMG1 [HTRIdb; PMID 17531812]
- FOXP3 (Forkhead box protein P3) regulates transcription of SMG1 [HTRIdb; PMID 20554955]
- hsa-miR-32-5p targets the mRNA of SMG1 [miRTarBase; PMID 32565999]
- Binding partners, no direction known: EIF4A3 [HINT, InnateDB; PMID 16452507, 19417104, 20371770]; MAGOH [HINT, InnateDB; PMID 16452507, 19417104, 20371770]; SMG8 [HINT, InnateDB; PMID 19417104, 20371770, 20817927, 31729466, 31792449, 32469312, 34698635]; TELO2 [InnateDB, SPIKE; PMID 18160036]; TTI1 [HINT, SPIKE; PMID 20371770, 20810650, 20427287]

Intercellular roles and location: intracellular, receptor